iEC1356_Bl21DE3: genome-scale metabolic model of Escherichia coli BL21(DE3)
A model in the BiGG Models knowledgebase.

The model has 2740 reactions, 1918 metabolites and 1355 genes. Metabolites by compartment: cytosol 1100, periplasm 477, extracellular space 341.
The model file names no subsystems; reactions are grouped by the subsystem or pathway that their identifiers have in BiGG, VMH, KEGG or MetaCyc, so a group may be only a fragment of its pathway.

Subsystems (reactions, genes):
- Extracellular exchange: 336, 0
- Transport, Inner Membrane: 328, 249
- Transport, Outer Membrane Porin: 278, 7
- Glycerophospholipid metabolism: 248, 26
- Cofactor and Prosthetic Group Biosynthesis: 224, 178
- Alternate Carbon Metabolism: 191, 164
- Nucleotide Salvage Pathway: 142, 77
- Cell Envelope Biosynthesis: 133, 52
- Inorganic Ion Transport and Metabolism: 111, 80
- Reactions with no subsystem: 78, 38
- Lipopolysaccharide Biosynthesis / Recycling: 67, 49
- Membrane Lipid Metabolism: 60, 15
- Oxidative Phosphorylation: 54, 99
- Arginine and proline metabolism: 48, 42
- Transport, Outer Membrane: 46, 24
- Murein Recycling: 37, 28
- Transport: 28, 12
- Purine and Pyrimidine Biosynthesis: 25, 22
- Tyrosine, Tryptophan, and Phenylalanine Metabolism: 24, 25
- tRNA charging: 22, 24
- Glycolysis / Gluconeogenesis: 22, 33
- Threonine and Lysine Metabolism: 19, 20
- Valine, leucine, and isoleucine metabolism: 16, 15
- Nitrogen metabolism: 15, 19
- Murein Biosynthesis: 15, 10
- Citric Acid Cycle: 14, 22
- Methionine Metabolism: 14, 14
- Glycine and Serine Metabolism: 14, 15
- Cysteine Metabolism: 12, 24
- Pyruvate metabolism: 11, 39
- Pentose phosphate pathway: 11, 14
- Alanine and Aspartate Metabolism: 10, 13
- Histidine metabolism: 10, 9
- Methylglyoxal Metabolism: 9, 8
- Folate Metabolism: 9, 10
- Intracellular demand: 8, 0
- Anaplerotic Reactions: 8, 10
- Glutamate metabolism: 6, 11
- Aromatic Acid Breakdown: 5, 8
- Biomass and maintenance functions: 4, 2
- Glyoxylate Metabolism: 4, 4
- Alternate Carbon source: 3, 5
- Alternate Carbon: 2, 1
- ROS Detoxification: 2, 4
- Pyrimidine catabolism: 2, 1
- penicillin breakdown: 2, 4
- Glycine, serine and threonine metabolism: 1, 1
- Alternate Carbon and Nitrogen source, Amines and Polyamines Metabolism: 1, 1
- Other Amino Acid Metabolism: 1, 1
- Sulfite metabolism: 1, 1
- Iron uptake and metabolism: 1, 3
- Glutathione metabolism: 1, 1
- Butanoate metabolism: 1, 2
- Nucleotides and nucleic acids: 1, 0
- superoxide radicals degradation: 1, 1
- Cofactor and Prosthetic Group Metabolism: 1, 4
- Selenoamino acid metabolism: 1, 1
- Pentose and glucuronate interconversions: 1, 1
- Styrene degradation: 1, 1

Biomass reaction E. coli biomass objective function (iJO1366) - WT - with 53.95 GAM estimate: 0.000223 10-Formyltetrahydrofolate [cytosol] + 0.000223 2-Demethylmenaquinol 8 [cytosol] + 2.5e-05 [2Fe-2S] iron-sulfur cluster [cytosol] + 0.000248 [4Fe-4S] iron-sulfur cluster [cytosol] + 0.000223 5-Methyltetrahydrofolate [cytosol] + 0.000279 Acetyl-CoA [cytosol] + 0.000223 Adenosylcobalamin [cytosol] + 0.499149 L-Alanine [cytosol] + 0.000223 S-Adenosyl-L-methionine [cytosol] + 0.28742 L-Arginine [cytosol] + 0.234232 L-Asparagine [cytosol] + 0.234232 L-Aspartate [cytosol] + 54.12 ATP [cytosol] + 0.000116 Bis-molybdopterin guanine dinucleotide [cytosol] + 2e-06 Biotin [cytosol] + 0.004952 Calcium [cytosol] + 0.000223 Chorismate [cytosol] + 0.004952 Chloride [cytosol] + 0.002944 Cardiolipin (tetrahexadecanoyl, n-C16:0) [periplasm] + 0.00229 Cardiolipin (tetrahexadec-9-enoyl, n-C16:1) [periplasm] + 0.00118 Cardiolipin (tetraoctadec-11-enoyl, n-C18:1) [periplasm] + 0.000168 Coenzyme A [cytosol] + 2.4e-05 Co2+ [cytosol] + 0.008151 Core oligosaccharide lipid A [extracellular space] + 0.129799 CTP [cytosol] + 0.000674 Copper [cytosol] + 0.088988 L-Cysteine [cytosol] + 0.024805 DATP [cytosol] + 0.025612 DCTP [cytosol] + 0.025612 DGTP [cytosol] + 0.024805 DTTP [cytosol] + 0.000223 Enterochelin [cytosol] + 0.000223 Flavin adenine dinucleotide oxidized [cytosol] + 0.006388 Fe2+ [cytosol] + 0.007428 Iron (Fe3+) [cytosol] + 0.255712 L-Glutamine [cytosol] + 0.255712 L-Glutamate [cytosol] + 0.595297 Glycine [cytosol] + 0.154187 Glycogen [cytosol] + 0.000223 Reduced glutathione [cytosol] + 0.209121 GTP [cytosol] + 48.7529 H2O [cytosol] + 0.000223 Heme O [cytosol] + 0.092056 L-Histidine [cytosol] + 0.282306 L-Isoleucine [cytosol] + 0.18569 Potassium [cytosol] + 0.437778 L-Leucine [cytosol] + 3e-06 Lipoate (protein bound) [cytosol] + 0.333448 L-Lysine [cytosol] + 3.1e-05 Malonyl CoA [cytosol] + 0.149336 L-Methionine [cytosol] + 0.008253 Magnesium [cytosol] + 0.000223 5,10-Methylenetetrahydrofolate [cytosol] + 0.000658 Manganese [cytosol] + 7e-06 Molybdate [cytosol] + 7e-06 Molybdopterin cytosine dinucleotide [cytosol] + 7e-06 Molybdopterin guanine dinucleotide [cytosol] + 0.000223 Menaquinol 8 [cytosol] + 0.001345 Two linked disacharide tripeptide murein units (uncrosslinked, middle of chain) [periplasm] + 0.000605 Two disacharide linked murein units, tripeptide crosslinked tetrapeptide (A2pm->D-ala) (middle of chain) [periplasm] + 0.005381 Two linked disacharide tetrapeptide murein units (uncrosslinked, middle of chain) [periplasm] + 0.005448 Two disacharide linked murein units, tetrapeptide corsslinked tetrapeptide (A2pm->D-ala) (middle of chain) [periplasm] + 0.000673 Three disacharide linked murein units (tetrapeptide crosslinked tetrapeptide (A2pm->D-ala) & tetrapeptide corsslinked tetrapeptide (A2pm->D-ala)) (middle of chain) [periplasm] + 0.001787 Nicotinamide adenine dinucleotide [cytosol] + 4.5e-05 Nicotinamide adenine dinucleotide - reduced [cytosol] + 0.000112 Nicotinamide adenine dinucleotide phosphate [cytosol] + 0.000335 Nicotinamide adenine dinucleotide phosphate - reduced [cytosol] + 0.012379 Ammonium [cytosol] + 0.000307 Nickel [cytosol] + 0.012366 Phosphatidylethanolamine (dihexadecanoyl, n-C16:0) [cytosol] + 0.031798 Phosphatidylethanolamine (dihexadecanoyl, n-C16:0) [periplasm] + 0.009618 Phosphatidylethanolamine (dihexadec-9enoyl, n-C16:1) [cytosol] + 0.024732 Phosphatidylethanolamine (dihexadec-9enoyl, n-C16:1) [periplasm] + 0.004957 Phosphatidylethanolamine (dioctadec-11-enoyl, n-C18:1) [cytosol] + 0.012747 Phosphatidylethanolamine (dioctadec-11-enoyl, n-C18:1) [periplasm] + 0.005707 Phosphatidylglycerol (dihexadecanoyl, n-C16:0) [cytosol] + 0.004892 Phosphatidylglycerol (dihexadecanoyl, n-C16:0) [periplasm] + 0.004439 Phosphatidylglycerol (dihexadec-9-enoyl, n-C16:1) [cytosol] + 0.003805 Phosphatidylglycerol (dihexadec-9-enoyl, n-C16:1) [periplasm] + 0.002288 Phosphatidylglycerol (dioctadec-11-enoyl, n-C18:1) [cytosol] + 0.001961 Phosphatidylglycerol (dioctadec-11-enoyl, n-C18:1) [periplasm] + 0.180021 L-Phenylalanine [cytosol] + 0.000223 Protoheme [cytosol] + 0.214798 L-Proline [cytosol] + 0.03327 Putrescine [cytosol] + 0.000223 Pyridoxal 5'-phosphate [cytosol] + 0.000223 Ubiquinol-8 [cytosol] + 0.000223 Riboflavin [cytosol] + 0.209684 L-Serine [cytosol] + 0.000223 Siroheme [cytosol] + 0.004126 Sulfate [cytosol] + 0.006744 Spermidine [cytosol] + 9.8e-05 Succinyl-CoA [cytosol] + 0.000223 5,6,7,8-Tetrahydrofolate [cytosol] + 0.000223 Thiamine diphosphate [cytosol] + 0.246506 L-Threonine [cytosol] + 0.055234 L-Tryptophan [cytosol] + 0.133993 L-Tyrosine [cytosol] + 5.5e-05 Undecaprenyl diphosphate [cytosol] + 0.140101 UTP [cytosol] + 0.411184 L-Valine [cytosol] + 0.000324 Zinc [cytosol] => 53.95 ADP [cytosol] + 53.95 H+ [cytosol] + 53.9459 Phosphate [cytosol] + 0.749831 Diphosphate [cytosol]

Biomass reaction E. coli biomass objective function (iJO1366) - core - with 53.95 GAM estimate: 0.000223 10-Formyltetrahydrofolate [cytosol] + 2.6e-05 [2Fe-2S] iron-sulfur cluster [cytosol] + 0.000223 2-Octaprenyl-6-hydroxyphenol [cytosol] + 0.00026 [4Fe-4S] iron-sulfur cluster [cytosol] + 0.513689 L-Alanine [cytosol] + 0.000223 S-Adenosyl-L-methionine [cytosol] + 0.295792 L-Arginine [cytosol] + 0.241055 L-Asparagine [cytosol] + 0.241055 L-Aspartate [cytosol] + 54.1248 ATP [cytosol] + 0.000122 Bis-molybdopterin guanine dinucleotide [cytosol] + 2e-06 Biotin [cytosol] + 0.005205 Calcium [cytosol] + 0.005205 Chloride [cytosol] + 0.000576 Coenzyme A [cytosol] + 2.5e-05 Co2+ [cytosol] + 0.133508 CTP [cytosol] + 0.000709 Copper [cytosol] + 0.09158 L-Cysteine [cytosol] + 0.026166 DATP [cytosol] + 0.027017 DCTP [cytosol] + 0.027017 DGTP [cytosol] + 0.026166 DTTP [cytosol] + 0.000223 Flavin adenine dinucleotide oxidized [cytosol] + 0.006715 Fe2+ [cytosol] + 0.007808 Iron (Fe3+) [cytosol] + 0.26316 L-Glutamine [cytosol] + 0.26316 L-Glutamate [cytosol] + 0.612638 Glycine [cytosol] + 0.215096 GTP [cytosol] + 48.6015 H2O [cytosol] + 0.094738 L-Histidine [cytosol] + 0.290529 L-Isoleucine [cytosol] + 0.195193 Potassium [cytosol] + 0.019456 KDO(2)-lipid IV(A) [extracellular space] + 0.450531 L-Leucine [cytosol] + 0.343161 L-Lysine [cytosol] + 0.153686 L-Methionine [cytosol] + 0.008675 Magnesium [cytosol] + 0.000223 5,10-Methylenetetrahydrofolate [cytosol] + 0.000691 Manganese [cytosol] + 7e-06 Molybdate [cytosol] + 0.013894 Two disacharide linked murein units, pentapeptide crosslinked tetrapeptide (A2pm->D-ala) (middle of chain) [periplasm] + 0.001831 Nicotinamide adenine dinucleotide [cytosol] + 0.000447 Nicotinamide adenine dinucleotide phosphate [cytosol] + 0.013013 Ammonium [cytosol] + 0.000323 Nickel [cytosol] + 0.017868 Phosphatidylethanolamine (dihexadecanoyl, n-C16:0) [cytosol] + 0.045946 Phosphatidylethanolamine (dihexadecanoyl, n-C16:0) [periplasm] + 0.054154 Phosphatidylethanolamine (dihexadec-9enoyl, n-C16:1) [cytosol] + 0.02106 Phosphatidylethanolamine (dihexadec-9enoyl, n-C16:1) [periplasm] + 0.185265 L-Phenylalanine [cytosol] + 0.000223 Protoheme [cytosol] + 0.221055 L-Proline [cytosol] + 0.000223 Pyridoxal 5'-phosphate [cytosol] + 0.000223 Riboflavin [cytosol] + 0.215792 L-Serine [cytosol] + 0.000223 Siroheme [cytosol] + 0.004338 Sulfate [cytosol] + 0.000223 5,6,7,8-Tetrahydrofolate [cytosol] + 0.000223 Thiamine diphosphate [cytosol] + 0.253687 L-Threonine [cytosol] + 0.056843 L-Tryptophan [cytosol] + 0.137896 L-Tyrosine [cytosol] + 5.5e-05 Undecaprenyl diphosphate [cytosol] + 0.144104 UTP [cytosol] + 0.423162 L-Valine [cytosol] + 0.000341 Zinc [cytosol] => 53.95 ADP [cytosol] + 53.95 H+ [cytosol] + 53.9457 Phosphate [cytosol] + 0.773903 Diphosphate [cytosol]